MNXR137196: Elongation of fatty acids protein 2

Reaction: 3-keto-C20-CoA + CO2 + CoA = octadecanoyl-CoA + malonyl-CoA
Not balanced or not checked.
Compounds:
- 3-keto-C20-CoA (MNXM10044; seedM:cpd16784)
- CO2 (MNXM13; chebi:16526), CO2, charge 0, SMILES O=C=O
- CoA (MNXM727276; chebi:57287), C21H32N7O16P3S, charge -4, SMILES CC(C)(COP(=O)([O-])OP(=O)([O-])OC[C@H]1O[C@@H](N2C=NC3=C2N=CN=C3N)[C@H](O)[C@@H]1OP(=O)([O-])[O-])[C@@H](O)C(=O)NCCC(=O)NCCS
- octadecanoyl-CoA (MNXM1104352; chebi:57394), C39H66N7O17P3S, charge -4, SMILES CCCCCCCCCCCCCCCCCC(=O)SCCNC(=O)CCNC(=O)[C@H](O)C(C)(C)COP(=O)([O-])OP(=O)([O-])OC[C@H]1O[C@@H](N2C=NC3=C2N=CN=C3N)[C@H](O)[C@@H]1OP(=O)([O-])[O-]
- malonyl-CoA (MNXM1106093; chebi:57384), C24H33N7O19P3S, charge -5, SMILES CC(C)(COP(=O)([O-])OP(=O)([O-])OC[C@H]1O[C@@H](N2C=NC3=C2N=CN=C3N)[C@H](O)[C@@H]1OP(=O)([O-])[O-])[C@@H](O)C(=O)NCCC(=O)NCCSC(=O)CC(=O)[O-]

The same reaction in each source database:
- ModelSEED rxn12903 (Elongation of fatty acids protein 2; ELO2_4): H+ + Malonyl-CoA + octadecanoyl-CoA = CoA + CO2 + 3-keto-C20-CoA
